Target: ELOVL1
Organism: Homo sapiens
Identifier: Q9BW60
Protein name: Very long chain fatty acid elongase 1

Regulation collected from pathway and interaction resources:
1. AR (Androgen receptor) regulates transcription of ELOVL1 [HTRIdb; PMID 20610535]
2. NR1H3 (Oxysterols receptor LXR-alpha) induces transcription of ELOVL1 [NTNU.Curated; PMID 15855229]

Intercellular roles and location: intracellular, transmembrane